MNXR159435: 2-lysophosphatidylethanolamine O-acyl transferase (18:0/18:0)

Reaction: octadecanoyl-CoA + 1-octadecanoyl-sn-glycero-3-phosphoethanolamine = CoA + 1,2-distearoylphosphatidylethanolamine
Mass and charge balanced.

The same reaction in each source database:
- BiGG LPEAT_STC_STC_sn2_c (2-lysophosphatidylethanolamine O-acyl transferase (18:0/18:0)): Coenzyme A + Phosphatidylethanolamine (dioctadecanoyl, n-C18:0) = 1-Acyl-sn-glycero-3-phosphoethanolamine (n-C18:0) + Octadecanoyl-coa
